One subsystem of OptFlux repository model iAP358, a genome-scale metabolic model of an organism that the file does not name: 4 reactions.

reaction | equation | compartment | EC | gene rule | PMID
unk | sulfate + ATP + GTP → adenylyl sulfate + GDP + diphosphate + phosphate | cytoplasm | - | - | -
unk | ATP + adenylyl sulfate → ADP + 3-phosphoadenylyl sulfate | cytoplasm | - | - | -
unk | 3-phosphoadenylyl sulfate + reduced thioredoxin → adenosine 3',5'-bisphosphate + H2SO3 + oxidized thioredoxin | cytoplasm | - | - | -
unk | 3 NADPH + H2SO3 ⇌ 3 H2O + 3 NADP(+) + H2S | cytoplasm | - | - | -

Subsystem: Sulfate metabolism